CRIP2: innate immunity interactions
Curated in InnateDB. Organism: Homo sapiens.

APP interacts with CRIP2 (physical association). protein array, PMID 21832049